DTX4: pathway-derived functional interactions
Reactome functional interaction network. Organism: Homo sapiens.

DTX4 acts on [catalysis, shared input] RPS27A, UBA52, UBB, UBC.
DTX4 inhibits (-) [inhibition, same complex, same reaction, shared input] IRF3.
DTX4 is functionally linked, without direction, to [same complex, same reaction, shared input] STING1, TBK1, ZBP1.
DTX4 is functionally linked, without direction, to [same complex, shared input] NLRP4.